Using the String database to analyze protein interactions
Neurodegenerative diseases and neuroinflammation-induced apoptosis. Shi Huang, et al. Open Life Sci. 2025;20(1). PMC11868719, F2

Using the String database to analyze protein interactions. The NF-κB pathway is regulated by NOS2 (iNOS), which in turn regulates TNF, Bax, and the Bcl family. It is also possible that p53 may play a role in the NF-kB pathway

Candidate Homo sapiens genes, from OCR of the figure and alias matching: PGK1, ZFPM1, TK1, SMAD1, SNCA, RELB, RPA2, ERBB2, AK3, APP, CTNNB1, GYS1, DACT1, GNB2, TBK1, TINF2, SOD1, TP53, BICD1, DEAF1, CEBPZ, SLC41A3, PRKACA, TSC1, AXIN1, SP7, SNAI1, KEAP1, NOS2, EGFR, APC, NIN, LRP6, FKBP6, LRRK2, CLTC, TNIK, PREP, TXN, CAMK2A, NCAPD3, S100A8, HTT, PRUNE2, GMCL2, FYN, GSKIP, MAPT, NBR1, AURKA, MAVS, RELA, PRKCB, NFKB1, FOXO1, RPS3, ANXA1, ZNF835, PRKCZ, FASN, STAP2, ZNF587, PPL, CDC37, VIM, GIT2, CYLD, MCM7, MTOR, FOXO3, SQSTM1, CDK2, SIRT1, CALB1, TANK, PPP2R1A, SLU7, NFKBIA, RNF31, MYC, AKT1, CCNA2, TNFAIP3, SRC, RNF7, ATM, PLCG1, BTBD1, PPP2CA, TTC3, PEBP4, PRPF18, IKBKG, NR3C1, MESD, APPL1, SHARPIN, CEP76, SNW1, OSGIN1, GAL, DNMT1, ATR, RBCK1, STK4, SETDB1, UBC, SYT1, RIPK1, CHUK, RARA, ASXL1, TNF, CREBBP, AMOT, TAB2, KRT18, HDDC2, COPS3, ZC3H12A, CARD19, CARD11, BCL10, MALT1, GPKOW, CARD9, ENKD1, BCL3, SUMO1, TRAF2
